Analyses of the potential molecular mechanisms of EPB41L4A-AS2 by a bioinformatics-based method
Identification and validation a TGF-β-associated long non-coding RNA of head and neck squamous cell carcinoma by bioinformatics method. Teng Huang, et al. J Transl Med. 2018;16:46. PMC5831574, F8

Analyses of the potential molecular mechanisms of EPB41L4A-AS2 by a bioinformatics-based method. a, b ceRNA and lncRNA-mRNA pathway network was established. c Regulatory network of EPB41L4A was constructed

Automatic matches of the figure's words to Homo sapiens gene names (unchecked): MAPK1, NFATC2, ELMO1, EPB41L4A, LOC254896, THBS2, ROCK1, BMPR2, BAG4, SESN3, LRRC4, NTRK2, P2RY1, NLGN4X, TGFBR1, IGF1, XCR1, TNF, LINC01068, TAOK1, RAPGEF6, MTOR
